Curated chemical-gene interactions, Comparative Toxicogenomics Database
Organism: Gallus gallus

The compound results in decreased expression of protein:
- GLUL, HSPA8, LDHB, VDAC2 (PMID 24338829)
- NEFH, NEFM (PMID 19428928)
- BCHE (PMID 13019039)
- BECN1 (PMID 22366639)
- NMNAT2 (PMID 38653376)

The compound results in increased expression of protein:
- DSTN, EIF5A2, PSMA1 (PMID 24338829)
- SARM1, STMN2 (PMID 38653376)
- CAPN1 (PMID 19428928)

The compound results in increased degradation of protein:
- NEFH, NEFL, NEFM (PMID 19573574)

The compound results in decreased activity of protein:
- ACHE (PMID 22974967)
- PNPLA6 (PMID 12425964)

The compound results in increased activity of protein:
- CAPN1 (PMID 22974967)

The compound results in decreased expression of mRNA:
- GLUL (PMID 24338829)

Interactions in context:
- Phenylmethylsulfonyl Fluoride inhibits the reaction [the compound results in decreased expression of BECN1 protein] (PMID 22366639)
- [Nimodipine co-treated with Calcium Gluconate] inhibits the reaction [the compound results in increased activity of CAPN1 protein] (PMID 22974967)
- Phenylmethylsulfonyl Fluoride inhibits the reaction [the compound results in increased expression of CAPN1 protein] (PMID 22366639)
- Phenylmethylsulfonyl Fluoride inhibits the reaction [the compound results in decreased expression of GLUL mRNA] (PMID 24338829)
- the compound results in increased expression of and results in increased phosphorylation of MLKL protein (PMID 38653376)
- Phenylmethylsulfonyl Fluoride inhibits the reaction [the compound results in increased degradation of NEFH protein] (PMID 19573574)
- Phenylmethylsulfonyl Fluoride inhibits the reaction [the compound results in increased degradation of NEFL protein] (PMID 19573574)
- the compound results in decreased expression of and results in increased degradation of NEFL protein (PMID 19428928)
- Phenylmethylsulfonyl Fluoride inhibits the reaction [the compound results in increased degradation of NEFM protein] (PMID 19573574)
- the compound results in increased expression of and results in increased phosphorylation of RIPK1 protein (PMID 38653376)

Effects on cell and tissue processes:
- Phenylmethylsulfonyl Fluoride inhibits the reaction [the compound results in decreased adult locomotory behavior] (PMID 24338829)
- the compound results in decreased adult locomotory behavior (PMID 24338829)
- Phenylmethylsulfonyl Fluoride inhibits the reaction [the compound affects calcium ion homeostasis], in Brain (PMID 24338829)
- the compound affects calcium ion homeostasis, in Brain (PMID 24338829)
- Phenylmethylsulfonyl Fluoride inhibits the reaction [the compound results in increased glutamate biosynthetic process], in Brain (PMID 24338829)
- the compound results in increased glutamate biosynthetic process, in Brain (PMID 24338829)
- Phenylmethylsulfonyl Fluoride inhibits the reaction [the compound results in decreased glutamine biosynthetic process], in Brain (PMID 24338829)
- the compound results in decreased glutamine biosynthetic process, in Brain (PMID 24338829)
- the compound results in increased positive regulation of necroptotic process, in Spinal Cord, Sciatic Nerve (PMID 38653376)

Compound: tri-o-cresyl phosphate (MeSH C025541)
